Scheme of the SL signaling pathway
Perception and Signaling of Strigolactones. Marek Marzec. Front Plant Sci. 2016;7:1260. PMC4993784, FIGURE 2

Scheme of the SL signaling pathway. (A) Expression of transcription factors (TFs) from the TCP family is repressed in the absence of SLs. (B) SL molecules are recognized by the SL receptor D14/DAD2. (C) The receptor hydrolyses SL molecules resulting in conformation changes of the D14/DAD2 protein. (D) In presence of SLs, the receptor with altered conformation is able to bind the F-box protein (MAX2/D3) from the SCF complex and the SL repressor (D53/SMXL6 to 8). (E) The repressor is degraded in the proteasome, also receptor is destabilized because of its changed conformation. (F) Degradation of repressor allows the expression of TFs from the TCP family. (G) List of identified components of the SLs signaling pathway in rice and A. thaliana.
